SynGO synapse annotation of Rpl11
GO-CAM causal activity model. Organism: Rattus norvegicus.
Rationale: 374 different proteins that copurify with a PSD fraction where identfied by LC-MS/MS. RL11_RAT was found among these proteins. For proteins coming from datasets derived from PSD (detergent-resistant synaptic junctions) preparations without defined selection / enrichment of the pre- or postsynaptic compartment we cannot assign these proteins to excitatory and/or inhibitory nor to the presynapse or / and postsynapse without further information.. Experimental description: "PSD fractions were prepared from rat forebrains largely as previously described (4, 9)." p. 21004 8/8/2017 Pim - Proteomics database search returned human RL11 protein, but this is a problem with the data base search configuration.

Annotated activities:
1. activity of Rpl11 [cell fractionation, mass spectrometry: PMID 15020595]
   occurs in: synapse (part of forebrain) [PMID 15020595]

Gene products: Rpl11